Chorismate biosynthesis in Pyrococcus abyssi (strain GE5 / Orsay)

Class: Metabolic intermediate biosynthesis

Member: 3-phosphoshikimate 1-carboxyvinyltransferase, gene aroA (PYRAB04560), UniProt Q9V1H1, EC 2.5.1.19
  3-phosphoshikimate + phosphoenolpyruvate => 5-O-(1-carboxyvinyl)-3-phosphoshikimate + phosphate [RHEA:21256]
  Location: Cytoplasm
  Function: Catalyzes the transfer of the enolpyruvyl moiety of phosphoenolpyruvate (PEP) to the 5-hydroxyl of shikimate-3-phosphate (S3P) to produce enolpyruvyl shikimate-3-phosphate and inorganic phosphate.
  Evidence for the pathway: by sequence model

Sub-pathway: chorismate from D-erythrose 4-phosphate and phosphoenolpyruvate
Step 2 of 7: 3-dehydroquinate synthase, gene aroB (PYRAB04480), UniProt Q9V1H9, EC 4.2.3.4
  7-phospho-2-dehydro-3-deoxy-D-arabino-heptonate = 3-dehydroquinate + phosphate [RHEA:21968]
  Cofactors: NAD(+), Co(2+), Zn(2+)
  Location: Cytoplasm
  Evidence for the pathway: by sequence model
Step 3 of 7: 3-dehydroquinate dehydratase, gene aroD (PYRAB04490), UniProt Q9V1H8, EC 4.2.1.10
  3-dehydroquinate = 3-dehydroshikimate + H2O [RHEA:21096]
  Function: Involved in the third step of the chorismate pathway, which leads to the biosynthesis of aromatic amino acids. Catalyzes the cis-dehydration of 3-dehydroquinate (DHQ) and introduces the first double bond of the aromatic ring to yield 3-dehydroshikimate.
  Evidence for the pathway: by sequence model
Step 4 of 7: Shikimate dehydrogenase (NADP(+)), gene aroE (PYRAB04500), UniProt Q9V1H7, EC 1.1.1.25
  shikimate + NADP(+) = 3-dehydroshikimate + NADPH + H(+) [RHEA:17737]
  Evidence for the pathway: by sequence model
Step 5 of 7: Shikimate kinase, gene aroK (PYRAB04510), UniProt Q9V1H6, EC 2.7.1.71
  shikimate + ATP = 3-phosphoshikimate + ADP + H(+) [RHEA:13121]
  Location: Cytoplasm
Step 7 of 7: Chorismate synthase, gene aroC (PYRAB04570), UniProt Q9V1H0, EC 4.2.3.5
  5-O-(1-carboxyvinyl)-3-phosphoshikimate = chorismate + phosphate [RHEA:21020]
  Cofactors: FMNH2
  Function: Catalyzes the anti-1,4-elimination of the C-3 phosphate and the C-6 proR hydrogen from 5-enolpyruvylshikimate-3-phosphate (EPSP) to yield chorismate, which is the branch point compound that serves as the starting substrate for the three terminal pathways of aromatic amino acid biosynthesis. This reaction introduces a second double bond into the aromatic ring system.
  Evidence for the pathway: by sequence model
